MNXR188067: reaction in the MetaNetX namespace

Reaction: S-adenosyl-L-homocysteine + H(+) + NNN-Trimethyl-Ornithine-Lipid = S-adenosyl-L-methionine + NN-Dimethyl-Ornithine-Lipid
Mass and charge balanced.
Compounds:
- S-adenosyl-L-homocysteine (MNXM1102167; chebi:57856), C14H20N6O5S, charge 0, SMILES NC1=NC=NC2=C1N=CN2[C@@H]1O[C@H](CSCC[C@H]([NH3+])C(=O)[O-])[C@@H](O)[C@H]1O
- H(+) (MNXM1; mnx:PROTON), H, charge 1, SMILES [H+]
- NNN-Trimethyl-Ornithine-Lipid (MNXM744358; seedM:cpd37113), C14H24N2O5*2, charge 0, SMILES [*]CC(=O)O[C@H](C[*])CC(=O)N[C@@H](CCC[N+](C)(C)C)C(=O)[O-]
- S-adenosyl-L-methionine (MNXM1363767; chebi:59789), C15H23N6O5S, charge 1, SMILES C[S+](CC[C@H]([NH3+])C(=O)[O-])C[C@H]1O[C@@H](N2C=NC3=C2N=CN=C3N)[C@H](O)[C@@H]1O
- NN-Dimethyl-Ornithine-Lipid (MNXM744260; seedM:cpd36575), C13H22N2O5*2, charge 0, SMILES [*]CC(=O)O[C@H](C[*])CC(=O)N[C@@H](CCC[NH+](C)C)C(=O)[O-]

The same reaction in each source database:
- ModelSEED rxn48552: S-Adenosyl-L-methionine + NN-Dimethyl-Ornithine-Lipid = S-Adenosyl-homocysteine + H+ + NNN-Trimethyl-Ornithine-Lipid
